Organism: Clavibacter michiganensis subsp. michiganensis (strain NCPPB 382)

Sub-pathway: dimethylallyl diphosphate from isopentenyl diphosphate
Step 1 of 1: Isopentenyl-diphosphate Delta-isomerase, gene idi (CMM_2889), UniProt A5CV36, EC 5.3.3.2
  isopentenyl diphosphate = dimethylallyl diphosphate [RHEA:23284]
  Cofactors: Mg(2+), Mn(2+)
  Location: Cytoplasm
  Evidence for the pathway: by sequence model

Pathway: dimethylallyl diphosphate biosynthesis (isoprenoid biosynthesis) in Clavibacter michiganensis subsp. michiganensis (strain NCPPB 382).
